Ortholog: O-palmitoleoyl-L-serine hydrolase
KEGG ortholog K19882
Symbol: NOTUM
EC: 3.1.1.98

Reactions catalysed:
- [Wnt]-O-(9Z)-hexadec-9-enoyl-L-serine + H2O <=> [Wnt]-L-serine + (9Z)-Hexadecenoic acid (R11202)

Pathways:
- Wnt signaling pathway (map04310)

Functional classification:
- Enzymes > 3. Hydrolases > 3.1  Acting on ester bonds > 3.1.1  Carboxylic-ester hydrolases > 3.1.1.98  [Wnt protein] O-palmitoleoyl-L-serine hydrolase

Genes in model organisms:
- Homo sapiens (human): NOTUM
- Mus musculus (house mouse): Notum
- Drosophila melanogaster (fruit fly): Notum
- Arabidopsis thaliana (thale cress): AT2G46930, AT3G05910, AT3G09405, AT3G09410, AT3G62060, AT4G19420, AT5G23870, AT5G26670
- Rattus norvegicus (rat): Notum
- Danio rerio (zebrafish): notum1b, notum2, notum1a

Cross-references:
- GO: 1990699

References:
- Kakugawa S et al. Notum deacylates Wnt proteins to suppress signalling activity. Nature 519:187-92 (2015) doi:10.1038/nature14259
